Rab8b (MGI:MGI:2442982)
Organism: Mus musculus
Type: Gene Ontology causal activity model

Other statements:
- Rab8b (located in mitochondrion) [PMID 18614015]